Candidate Homo sapiens genes, from OCR of the figure and alias matching: ADAM8, EGFR, IL1B, COPD

Caption: The proposed mechanisms by which Adam8 deficiency in leukocytes and/or lung parenchymal cells leads to exaggerated cigarette smoke (CS)-induced chronic obstructive pulmonary disease in mice. Based on the results of studies of wild-type, Adam8−/−, and Adam8 bone marrow chimeric mice, deficiency of Adam8 in both leukocytes and epithelial cells increases CS-induced lung pathologies in mice. Deficiency of Adam8 in leukocytes (likely macrophages) increases lung macrophage survival by reducing activation of the intrinsic apoptosis pathway in macrophages to thereby increase the number of lung macrophages and the lung burden of their destructive products (proteinases including matrix metalloproteinases, reactive oxygen/nitrogen species, and proinflammatory mediators). The increased numbers of viable macrophages in CS-exposed Adam8−/− lungs secrete increased quantities of chemokines (e.g., Ccl-2, Ccl-3, and Cxcl-1) and survival factors for myeloid cells (e.g., G-csf [granulocyte colony–stimulating factor] and Gm-csf [granulocyte–macrophage colony–stimulating factor]) that increase lung PMN counts and further increase lung macrophage counts. Deficiency of Adam8 in leukocytes (likely macrophages) also increases emphysema development by increasing alveolar septal cell death and decreasing alveolar septal cell repair. Deficiency of Adam8 in leukocytes (likely macrophages) increases airway mucus cell metaplasia as a result of loss of macrophage-derived Adam8 shedding the Egfr from airway epithelial cell surfaces, thereby increasing Egf receptor–ligand–mediated activation of mucin gene expression in airway epithelium. The increased numbers of viable macrophages in CS-exposed Adam8−/− lungs secrete increased quantities of Tnf-α (tumor necrosis factor-α) and Il-1β, which may also increase mucus metaplasia in the Adam8−/− airways. Deficiency of Adam8 in lung parenchymal cells (likely epithelial cells) increases emphysema development by increasing alveolar septal cell death and reducing alveolar septal cell repair, in part, by inhibiting activation of the Wnt-β-catenin pathway. Deficiency of Adam8 in lung parenchymal cells (likely epithelial cells) also increases lung macrophage counts possibly by increasing alveolar septal cell death to trigger an inflammatory response in the lung. Adam8 = a disintegrin and metalloproteinase domain-8; COPD = chronic obstructive pulmonary disease; ECM = extracellular matrix; EGFR = epidermal growth factor receptor; PMN = polymorphonuclear neutrophil.
Paper: A Disintegrin and Metalloproteinase Domain-8: A Novel Protective Proteinase in Chronic Obstructive Pulmonary Disease. Francesca Polverino, et al. Am J Respir Crit Care Med. 2018 Nov 15;198(10):1254-1267. PMC6290938, Figure 10
Pathway figure: Proposed mechanisms by which Adam8 deficiency in leukocytes and/or lung parenchymal cells leads to exaggerated cigarette smoke (CS)-induced chronic obstructive pulmonary disease in mice
